Haloperidol
Mus musculus, Comparative Toxicogenomics Database, MeSH D006220

Haloperidol results in decreased expression of mRNA:
- Ctnnb1, Gabra1, Kcnab1, Kcnip3, Klc1, Ncan, Nedd4, Numbl, Prrc2a, Rapgef4, Rtn4, S100a9, Serpini1, Sypl1 (PMID 18797397)
- Agpat1, Bptf, Cacna1a, Chl1, Chn1, Dcaf6, Kmt2a, Ppp5c, Prpf38b, Tnik, Trim2, Wbp1l (PMID 14647396)
- Cldn11, Cnp, Mag, Mbp, Mog, Plp1, Trf, Ugt8a (PMID 17177202)
- Atp6v1b2, Ldhb (PMID 16465460)
- Hspg2 (PMID 20072119)

Haloperidol results in increased expression of mRNA:
- Apod, Arpc4, Cst3, Dpf1, Gpx1, Grik5, H2ac18, Higd1a, Lamtor3, Map2k2, Nucleolin, Nop53, Osbpl8, Park7, Pcsk1n, Pde1b, Pfdn5, Phactr1, Ptms, Rplp2, Rps10, Slc39a7, Snrpd2, Strn4, Tatdn1, Uba52, Ube2r2, Uqcr11 (PMID 14647396)
- Il6, Nos2, Ptgs2, Tnf (PMID 30217539)
- Dclk1, Kcna1 (PMID 18797397)
- Nts (PMID 11120399)
- Penk (PMID 14603264)
- Slc17a6 (PMID 18155072)

Haloperidol results in increased phosphorylation of protein:
- Creb1, Elk1, Mapk1, Mapk3, Ppp1r1b (PMID 12871586)
- Fyn, Grin2b (PMID 16407246)

Haloperidol results in increased expression of protein:
- Bdnf (PMID 20554863)
- Drd2 (PMID 2945998)
- Fos (PMID 15140647)
- Il1b (PMID 30217539)
- Kcna1 (PMID 18797397)
- Slc17a6 (PMID 18155072)

Haloperidol binds to:
- Drd1, Drd2 (PMID 8794996)

Haloperidol results in decreased activity of protein:
- Cat (PMID 30217539)

Haloperidol binds to protein:
- Drd2 (PMID 9808703)

Haloperidol binds to protein alternative form:
- Drd2 (PMID 12476322)

Haloperidol affects the expression of mRNA:
- Egr2 (PMID 19401217)

Haloperidol results in increased expression of protein alternative form:
- Fosb (PMID 15579174)

Haloperidol results in decreased expression of protein:
- Kcnip3 (PMID 18797397)

Interactions in context:
- ADCY5 protein affects the susceptibility to Haloperidol (PMID 12223546)
- SCH 23390 inhibits the reaction [ADCY5 protein affects the susceptibility to Haloperidol] (PMID 12223546)
- ADORA2A protein affects the susceptibility to Haloperidol (PMID 11172060)
- Haloperidol inhibits the reaction [Cocaine results in decreased expression of BDNF protein] (PMID 20554863)
- Cannabidiol inhibits the reaction [Haloperidol results in decreased activity of CAT protein] (PMID 30217539)
- CHRM4 affects the susceptibility to Haloperidol (PMID 21269601)
- CNR1 protein affects the reaction [[potassium perchlorate co-treated with 2-mercapto-1-methylimidazole] inhibits the reaction [Haloperidol results in increased phosphorylation of MAPK1 protein]] (PMID 28017790)
- CNR1 protein affects the reaction [[potassium perchlorate co-treated with 2-mercapto-1-methylimidazole] inhibits the reaction [Haloperidol results in increased phosphorylation of MAPK3 protein]] (PMID 28017790)
- Clozapine inhibits the reaction [Haloperidol results in increased phosphorylation of CREB1 protein] (PMID 12871586)
- DRD2 affects the susceptibility to Haloperidol (PMID 10720636)
- DRD2 protein affects the susceptibility to Haloperidol (PMID 11172060)
- Haloperidol binds to and results in decreased activity of DRD2 protein (PMID 19120057)
- [Haloperidol binds to and results in decreased activity of DRD2 protein] which results in decreased susceptibility to Ethanol (PMID 19120057)
- [Haloperidol results in increased expression of DRD2 protein] which results in decreased susceptibility to Pentobarbital (PMID 2945998)
- Haloperidol inhibits the reaction [Methamphetamine results in increased expression of EGR1 mRNA] (PMID 20184921)
- OPRM1 protein inhibits the reaction [Haloperidol inhibits the reaction [Methamphetamine results in increased expression of EGR1 mRNA]] (PMID 20184921)
- SL 327 inhibits the reaction [Haloperidol results in increased phosphorylation of ELK1 protein] (PMID 12871586)
- FABP3 affects the susceptibility to Haloperidol (PMID 20181611)
- 8-Hydroxy-2-(di-n-propylamino)tetralin affects the reaction [Haloperidol results in increased expression of FOS protein] (PMID 18585397)
- Dizocilpine Maleate inhibits the reaction [Haloperidol results in increased expression of FOS protein] (PMID 15140647)
- ifenprodil inhibits the reaction [Haloperidol results in increased expression of FOS protein] (PMID 15140647)
- tandospirone inhibits the reaction [Haloperidol results in increased expression of FOS protein] (PMID 19352073)
- traxoprodil mesylate inhibits the reaction [Haloperidol results in increased expression of FOS protein] (PMID 15140647)
- WAY 100135 inhibits the reaction [tandospirone inhibits the reaction [Haloperidol results in increased expression of FOS protein]] (PMID 19352073)
- FYN gene mutant form inhibits the reaction [Haloperidol results in increased phosphorylation of GRIN2B protein] (PMID 16407246)
- FYN protein affects the susceptibility to Haloperidol (PMID 16407246)
- HSPG2 gene results in increased susceptibility to [Haloperidol co-treated with Reserpine] (PMID 20072119)
- [Cannabidiol co-treated with Haloperidol] results in increased expression of IL10 protein (PMID 30217539)
- Cannabidiol inhibits the reaction [Haloperidol results in increased expression of IL1B protein] (PMID 30217539)
- Cannabidiol inhibits the reaction [Haloperidol results in increased expression of IL6 mRNA] (PMID 30217539)
- Clozapine inhibits the reaction [Haloperidol results in increased phosphorylation of MAPK1 protein] (PMID 12871586)
- [potassium perchlorate co-treated with 2-mercapto-1-methylimidazole] inhibits the reaction [Haloperidol results in increased phosphorylation of MAPK1 protein] (PMID 28017790)
- SL 327 inhibits the reaction [Haloperidol results in increased phosphorylation of MAPK1 protein] (PMID 12871586)
- Clozapine inhibits the reaction [Haloperidol results in increased phosphorylation of MAPK3 protein] (PMID 12871586)
- [potassium perchlorate co-treated with 2-mercapto-1-methylimidazole] inhibits the reaction [Haloperidol results in increased phosphorylation of MAPK3 protein] (PMID 28017790)
- SL 327 inhibits the reaction [Haloperidol results in increased phosphorylation of MAPK3 protein] (PMID 12871586)
- Cannabidiol inhibits the reaction [Haloperidol results in increased expression of NOS2 mRNA] (PMID 30217539)
- NR4A1 affects the susceptibility to Haloperidol (PMID 14603264)
- SLC6A3 protein promotes the reaction [Haloperidol results in increased expression of NTS mRNA] (PMID 14698760)
- OPRL1 affects the susceptibility to Haloperidol (PMID 16237164)
- 3,4-dicarboxyphenylglycine promotes the reaction [Haloperidol results in increased expression of PENK mRNA] (PMID 15215559)
- Docosahexaenoic Acids inhibits the reaction [Haloperidol results in increased expression of PENK mRNA] (PMID 14603264)
- Tretinoin inhibits the reaction [Haloperidol results in increased expression of PENK mRNA] (PMID 14603264)
- [Cannabidiol co-treated with Haloperidol] results in increased expression of PPARGC1A protein (PMID 30217539)
- RGS9 affects the susceptibility to Haloperidol (PMID 15728856)
- RXRG protein affects the susceptibility to Haloperidol (PMID 10336693)
- SLC17A8 protein affects the susceptibility to Haloperidol (PMID 18278042)
- Cannabidiol inhibits the reaction [Haloperidol results in increased expression of TNF mRNA] (PMID 30217539)
- TOR1A gene mutant form affects the susceptibility to Haloperidol (PMID 20227500)

Effects on cell and tissue processes:
- [Haloperidol co-treated with Dopamine] inhibits the reaction [Methylmercury Compounds results in increased cell death], in Cerebral Cortex, Neurons, Cells, Cultured (PMID 30075218)
- Haloperidol inhibits the reaction [INS protein results in increased establishment of protein localization to plasma membrane], in 3T3-L1 Cells (PMID 30591588)
- Haloperidol inhibits the reaction [[INS protein results in increased establishment of protein localization to plasma membrane] which affects the localization of SLC2A4 protein], in 3T3-L1 Cells (PMID 30591588)
- Haloperidol results in increased lipid oxidation, in Corpus Striatum (PMID 30217539)
- [Haloperidol results in increased lipid oxidation] which results in increased abundance of Thiobarbituric Acid Reactive Substances, in Corpus Striatum (PMID 30217539)
- Haloperidol results in decreased locomotion (PMID 28905207)
- CNR1 protein affects the reaction [Haloperidol results in decreased locomotion involved in locomotory behavior] (PMID 28017790)
- CNR1 protein affects the reaction [[potassium perchlorate co-treated with 2-mercapto-1-methylimidazole] affects the reaction [Haloperidol results in decreased locomotion involved in locomotory behavior]] (PMID 28017790)
- Haloperidol results in decreased locomotion involved in locomotory behavior (PMID 28017790)
- [potassium perchlorate co-treated with 2-mercapto-1-methylimidazole] affects the reaction [Haloperidol results in decreased locomotion involved in locomotory behavior] (PMID 28017790)
- Haloperidol results in increased negative regulation of locomotion, in Corpus Striatum (PMID 30217539)
- Cannabidiol inhibits the reaction [Haloperidol results in increased positive regulation of microglial cell activation], in Corpus Striatum (PMID 30217539)
- Haloperidol results in increased positive regulation of microglial cell activation, in Corpus Striatum (PMID 30217539)
- Haloperidol inhibits the reaction [Toluene affects social behavior] (PMID 32980479)
